acyloxyacyl hydrolase
KEGG ortholog K01065
Symbol: AOAH
EC: 3.1.1.77

[Functional classification]
KEGG Orthology (KO) > Not Included in Pathway or Brite > Unclassified: metabolism > Enzymes with EC numbers
Enzymes > 3. Hydrolases > 3.1  Acting on ester bonds > 3.1.1  Carboxylic-ester hydrolases > 3.1.1.77  acyloxyacyl hydrolase

[Genes in model organisms]
Homo sapiens (human): AOAH
Mus musculus (house mouse): Aoah
Rattus norvegicus (rat): Aoah

[Cross-references]
GO: 0050528

[References]
Hagen FS et al. Expression and characterization of recombinant human acyloxyacyl hydrolase, a leukocyte enzyme that deacylates bacterial lipopolysaccharides. Biochemistry 30:8415-23 (1991) PMID:1883828
